# N5-Dinitrophenyl-L-ornithine methyl ester
KEGG compound C04541

## Properties
- Formula: C18H20N4O6
- Exact mass: 388.1383
- Mol weight: 388.3746

## Cross-references
- PubChem: 7147
- ChEBI: 7396
- NIKKAJI: J2.751.624F
